DUMP biosynthesis in Escherichia coli (strain K12 / DH10B)

Class: Pyrimidine metabolism

Sub-pathway: dUMP from dCTP (dUTP route)
Step 1 of 2: dCTP deaminase, gene dcd (ECDH10B_2215), UniProt B1X701, EC 3.5.4.13
  dCTP + H2O + H(+) = dUTP + NH4(+) [RHEA:22680]
  Evidence for the pathway: by sequence model
Step 2 of 2: Deoxyuridine 5'-triphosphate nucleotidohydrolase, gene dut (ECDH10B_3822), UniProt B1X974, EC 3.6.1.23
  dUTP + H2O = dUMP + diphosphate + H(+) [RHEA:10248]
  Cofactors: Mg(2+)
  Function: This enzyme is involved in nucleotide metabolism: it produces dUMP, the immediate precursor of thymidine nucleotides and it decreases the intracellular concentration of dUTP so that uracil cannot be incorporated into DNA.
  Evidence for the pathway: by sequence model
